MNXR164772: omega-hydroxyceramide transacylase

Reaction: a linoleate-containing triacyl-sn-glycerol (MNXM732990) + an ultra-long-chain omega-hydroxyceramide (MNXM743968) = a diacyl-sn-glycerol (MNXM743878) + an acylceramide (MNXM743911)
Not balanced or not checked.
Compounds:
- a linoleate-containing triacyl-sn-glycerol (MNXM732990; metacycM:Linoleate-containing-TGs), C6H5O6*3, charge 0, SMILES [*]C(=O)OCC(COC([*])=O)OC([*])=O
- an ultra-long-chain omega-hydroxyceramide (MNXM743968; metacycM:Omega-OH-UCL-Ceramides), C30H60NO4*2, charge 0, SMILES [*][C@@H](O)[C@H](CO)NC(=O)CCCCCCCCCCCCCCCCCCCCCCCCCC[*]O
- a diacyl-sn-glycerol (MNXM743878; metacycM:Diacyl-sn-Glycerols), C3H5O3*3, charge 0, SMILES [*]OCC(CO[*])O[*]
- an acylceramide (MNXM743911; metacycM:Linoleate-Acylceramides), C44H82NO5*2, charge 0, SMILES [*][C@@H](O)[C@H](CO)NC(=O)CCCCCCCCCCCCCCCCCCCCCC[*]OC(=O)CCCCCCC/C=C\C/C=C\CCCCC
EC numbers: 2.3.1.296 (omega-hydroxyceramide transacylase)

The same reaction in each source database:
- MetaCyc RXN-20362: a linoleate-containing triacyl-sn-glycerol + an ultra-long-chain omega-hydroxyceramide => an acylceramide + a diacyl-sn-glycerol
